FNTB, farnesyltransferase, CAAX box, beta (Homo sapiens)
========================================================

Lipid-related gene in the LIPID MAPS Proteome Database (LMP002580). Gene ID 2342. UniProt P49356.

Synonyms: FPTB
Alternate names: protein farnesyltransferase subunit beta; FTase-beta; CAAX farnesyltransferase subunit beta; ras proteins prenyltransferase subunit beta
Map Location: 14q23.3
EC Number: 2.5.1.58
Catalytic Activity: Farnesyl diphosphate + protein-cysteine = S- farnesyl protein + diphosphate. {ECO
Cofactor: Name=Zn(2+); Xref=ChEBI
Function: Essential subunit of the farnesyltransferase complex. Catalyzes the transfer of a farnesyl moiety from farnesyl diphosphate to a cysteine at the fourth position from the C- terminus of several proteins having the C-terminal sequence Cys- aliphatic-aliphatic-X. {ECO
Similarity: Belongs to the protein prenyltransferase subunit beta family.
Similarity: Contains 5 PFTB repeats.
Subunit: Heterodimer of FNTA and FNTB. {ECO
KEGG pathways: Terpenoid backbone biosynthesis
Reactome pathways: Inactivation, recovery and regulation of the phototransduction cascade; The phototransduction cascade; Visual phototransduction
GO function: farnesyltranstransferase activity (IEA); protein farnesyltransferase activity (IDA); zinc ion binding (IDA)
GO process: negative regulation of cell proliferation (IEA); phototransduction, visible light (TAS); positive regulation of cell cycle (IEA); positive regulation of fibroblast proliferation (IEA); positive regulation of nitric-oxide synthase biosynthetic process (IEA); protein farnesylation (IDA); regulation of rhodopsin mediated signaling pathway (TAS); response to cytokine (IEA); response to inorganic substance (IEA); response to organic cyclic compound (IEA); rhodopsin mediated signaling pathway (TAS); wound healing (IEA)
GO component: cytosol (TAS); microtubule associated complex (IDA); protein farnesyltransferase complex (IDA)
Domains: Prenyltransferase/squalene oxidase; Protein farnesyltransferase subunit beta; Terpenoid cyclases/protein prenyltransferase alpha-alpha toroid